MNXR172722: L-iditol 2-dehydrogenase

Reaction: NADH (MNXM10) + 1-Phenyl-2-aminoethanone (MNXM1100128) = 1-Phenyl-2-aminoethanol (MNXM1100129) + NAD(+) (MNXM8)
Not balanced or not checked.
Compounds:
- NADH (MNXM10; chebi:57945), C21H27N7O14P2, charge -2, SMILES NC(=O)C1=CN([C@@H]2O[C@H](COP(=O)([O-])OP(=O)([O-])OC[C@H]3O[C@@H](N4C=NC5=C4N=CN=C5N)[C@H](O)[C@@H]3O)[C@@H](O)[C@H]2O)C=CC1
- 1-Phenyl-2-aminoethanone (MNXM1100128; sabiorkM:30863)
- 1-Phenyl-2-aminoethanol (MNXM1100129; sabiorkM:30864)
- NAD(+) (MNXM8; chebi:57540), C21H26N7O14P2, charge -1, SMILES NC(=O)C1=CC=C[N+]([C@@H]2O[C@H](COP(=O)([O-])OP(=O)([O-])OC[C@H]3O[C@@H](N4C=NC5=C4N=CN=C5N)[C@H](O)[C@@H]3O)[C@@H](O)[C@H]2O)=C1
EC numbers: 1.1.1.14 (L-iditol 2-dehydrogenase)

The same reaction in each source database:
- SABIO-RK 14915: NAD+ + 1-Phenyl-2-aminoethanol = NADH + H+ + 1-Phenyl-2-aminoethanone
